lanatoside A (cpd45653) in ModelSEED biochemistry

formula C49H76O19, charge 0, mass 969.128; SMILES CC(=O)O[C@H]1C[C@H](O[C@H]2[C@@H](O)C[C@H](O[C@H]3[C@@H](O)C[C@H](O[C@H]4CC[C@@]5(C)[C@H](CC[C@@H]6[C@@H]5CC[C@]5(C)[C@@H](C7=CC(=O)OC7)CC[C@]65O)C4)O[C@@H]3C)O[C@@H]2C)O[C@H](C)[C@H]1O[C@@H]1O[C@H](CO)[C@@H](O)[C@H](O)[C@H]1O; InChIKey YFGQJKBUXPKSAW-YSTAXILLSA-N

MetaCyc CPD-22613

Formed in:
- Acetyl-CoA + purpurea glycoside A <=> CoA + lanatoside A (rxn59573)
Consumed in:
- O2 + Reduced flavin + lanatoside A <=> H2O + H+ + Flavin + lanatoside C (rxn57420)